tubulin alpha
KEGG ortholog K07374
Symbol: TUBA

[Pathways]
Phagosome (map04145)
Apoptosis (map04210)
IgSF CAM signaling (map04517)
Tight junction (map04530)
Gap junction (map04540)
Motor proteins (map04814)
Alzheimer disease (map05010)
Parkinson disease (map05012)
Amyotrophic lateral sclerosis (map05014)
Huntington disease (map05016)
Prion disease (map05020)
Pathways of neurodegeneration - multiple diseases (map05022)
Pathogenic Escherichia coli infection (map05130)
Salmonella infection (map05132)

[Diseases]
Amyotrophic lateral sclerosis (ALS) (H00058)
Lissencephaly (H00268)
Keratoconus (H00789)
Spastic ataxia (H01351)
Macrothrombocytopenia (H01740)
Congenital myopathy (H01810)
Oocyte/zygote/embryo maturation arrest (H01897)

[Functional classification]
KEGG Orthology (KO) > Brite Hierarchies > Protein families: genetic information processing > Messenger RNA biogenesis
KEGG Orthology (KO) > Brite Hierarchies > Protein families: genetic information processing > Chromosome and associated proteins
KEGG Orthology (KO) > Brite Hierarchies > Protein families: signaling and cellular processes > Cytoskeleton proteins
KEGG Orthology (KO) > Brite Hierarchies > Protein families: signaling and cellular processes > Exosome
Messenger RNA biogenesis > Eukaryotic type > mRNA surveillance and transport factors > mRNA cycle factors > P-body specific factors
Chromosome and associated proteins > Eukaryotic type > Centrosome formation proteins > Microtubules and associated factors > Other tubulins
Cytoskeleton proteins > Eukaryotic cytoskeleton proteins > Microtubules > Tubulins
Exosome > Exosomal proteins > Exosomal proteins of haemopoietic cells  (B-cell, T-cell, DC-cell, reticulocyte, and mast cell)
Exosome > Exosomal proteins > Exosomal proteins of other body fluids (saliva and urine)
Exosome > Exosomal proteins > Exosomal proteins of colorectal cancer cells

[Genes in model organisms]
Homo sapiens (human): TUBA1B, TUBA3E, TUBA3D, TUBA8, TUBA4A, TUBA3C, TUBA1A, TUBAL3, TUBA4B, TUBA1C
Mus musculus (house mouse): Tuba1a, Tuba1b, Tuba3a, Tuba4a, Tuba1c, Tuba3b, Tubal3, Tuba8
Drosophila melanogaster (fruit fly): alphaTub84B, alphaTub84D, CG7794, alphaTub67C, alphaTub85E
Caenorhabditis elegans (nematode): mec-12, tba-2, tba-5, tba-1, tba-6, tba-9, tba-4, tba-7, tba-8
Saccharomyces cerevisiae (budding yeast): TUB1, TUB3
Arabidopsis thaliana (thale cress): TUA4, TUA2, TUA1, TUA6, TUA3, TUA5
Rattus norvegicus (rat): Tubal3, Tuba1c, Tuba4a, Tuba3a, Tuba3b, Tuba8, Tuba1b, Tuba1a
Danio rerio (zebrafish): tuba4l, tuba5, tuba1b, tuba8l4, tuba8l2, tuba2, tuba7l, tuba8l3, tuba1c, tuba1a, zgc:123298, tuba8l5, si:ch211-114n24.6
Schizosaccharomyces pombe (fission yeast): nda2, atb2
Oryza sativa japonica (Japanese rice): 4332083, 4333966, tubA, TID1

[Cross-references]
GO: 0005874

[References]
Cowan NJ et al. Expression of human alpha-tubulin genes: interspecies conservation of 3' untranslated regions. Mol Cell Biol 3:1738-45 (1983) PMID:6646120
Fukushige T et al. MEC-12, an alpha-tubulin required for touch sensitivity in C. elegans. J Cell Sci 112 ( Pt 3):395-403 (1999) PMID:9885292
